Scheme of the flavonoid biosynthetic pathway in plant cells
Plant Flavonoids—Biosynthesis, Transport and Involvement in Stress Responses. Elisa Petrussa, et al. Int J Mol Sci. 2013 Jul;14(7):14950-14973. PMC3742282, F1

(A) Scheme of the flavonoid biosynthetic pathway in plant cells. Anthocyanins are synthesized by a multienzyme complex loosely associated to the endoplasmic reticulum (CHS, chalcone synthase; CHI, chalcone isomerase; F3H, flavanone 3-hydroxylase; F3′H, flavonoid 3′-hydroxylase; F3′5′H, flavonoid 3′,5′-hydroxylase; DFR, dihydroflavonol reductase; LDOX, leucoanthocyanidin oxidase; UFGT, UDP-glucose flavonoid 3-O-glucosyl transferase; MT, methyltransferase). Proanthocyanidins (PAs) synthesis branches off the anthocyanin pathway (LAR, leucoanthocyanidin reductase; ANR, anthocyanidin reductase; STS, stilbene synthase); the black arrows refer to biosynthetic steps missing in grapevine. Numbers next to the flavonoid groups are related to the chemical structures shown in (B). (B) Chemical structures of the major flavonoid groups.

Candidate Homo sapiens genes, from OCR of the figure and alias matching: LYST, PTPRF, STS
